Pathway figure: Vitamin D Endocrine System and COVID-19: Treatment with Calcifediol
Paper: Vitamin D Endocrine System and COVID-19: Treatment with Calcifediol. Jose Manuel Quesada-Gomez, et al. Nutrients. 2022 Jul;14(13):2716. PMC9268645, F3
Possible Mus musculus genes, matched automatically to the figure's text: Vdr, Mtor, Defb4

Caption: Antiviral actions of VDES and the innate immune response: autophagy/apoptosis. Autophagy is an essential mechanism by which cells cope with viruses. Autophagic encapsulation of viral particles packages them for lysosomal degradation and subsequent presentation of antigens and adaptive antiviral immune responses. Therefore, autophagy may be highly sensitive to changes in 25OHD serum levels. The specific mechanisms by which VDES promotes autophagy involve down regulation of the mTOR pathway, which inhibits autophagy, and the promotion of Beclin 1 and PI3KC3, key autophagy-driving enzymes. The upregulation of intracellular Ca and NO by VDES also stimulates the activity of PI3KC3 to promote autophagy. DEFB4A: defensin beta 4A. mTOR: mammalian target of rapamycin. Ca: calcium. NO: nitric oxide. PIK3C3: phosphatidylinositol 3-kinase catalytic subunit type 3. TLR: toll-like receptor. VDR: vitamin D receptor.
